Drug: Muvalaplin (USAN)
KEGG drug D12460

Properties
- Formula: C42H54N4O6
- Exact mass: 710.4043
- Mol weight: 710.90

Efficacy
- Lipoprotein (a) inhibitor

Targets
- LPA

Pathways of the targets
- Cholesterol metabolism (hsa04979)

Classification
- Target-based classification of drugs > Peptidases and inhibitors > Serine peptidases > Chymotrypsin family > LPA

Comment
- To decrease Lipoprotein (a) levels, thus decreasing the risk of atherosclerotic cardiovascular disease

Cross-references
- CAS: 2565656-70-2
- PubChem: 497620873
- PDB-CCD: A1AAK[PDBj]
